Adenosylcobalamin biosynthesis in Shewanella woodyi (strain ATCC 51908 / MS32)

Class: Cofactor biosynthesis

Sub-pathway: adenosylcobalamin from cob(II)yrinate a,c-diamide
Step 7 of 7: Adenosylcobinamide-GDP ribazoletransferase, gene cobS (Swoo_4083), UniProt B1KH27, EC 2.7.8.26
  alpha-ribazole + adenosylcob(III)inamide-GDP = adenosylcob(III)alamin + GMP + H(+) [RHEA:16049]
  alpha-ribazole 5'-phosphate + adenosylcob(III)inamide-GDP = adenosylcob(III)alamin 5'-phosphate + GMP + H(+) [RHEA:23560]
  Cofactors: Mg(2+)
  Location: Cell inner membrane; Multi-pass membrane protein
  Evidence for the pathway: by sequence model
